laminarin degradation locus of Zobellia galactanivorans (PUL0310)

Experimentally studied polysaccharide utilization locus (dbCAN-PUL).
Substrate: laminarin
Direction: degradation
Organism: Zobellia galactanivorans
Genome: FP476056.1, 250450-262690
Loci: ZOBELLIA_209-ZOBELLIA_214
Evidence: microarray
PMID: 28983288
CAZyme families: CBM4
Paper: Gene Expression Analysis of Zobellia galactanivorans during the Degradation of Algal Polysaccharides Reveals both Substrate-Specific and Shared Transcriptome-Wide Responses. 28983288, Front Microbiol. 2017 Sep 21;8:1808. doi: 10.3389/fmicb.2017.01808. eCollection 2017.

Flavobacteriia are recognized as key players in the marine carbon cycle, due to their ability to efficiently degrade algal polysaccharides both in the open ocean and in coastal regions. The chemical complexity of algal polysaccharides, their differences between algal groups and variations through time and space, imply that marine flavobacteria have evolved dedicated degradation mechanisms and regulation of their metabolism during interactions with algae. In the present study, we report the first transcriptome-wide gene expression analysis for an alga-associated flavobacterium during polysaccharide degradation. Zobellia galactanivorans Dsij(T), originally isolated from a red alga, was grown in minimal medium with either glucose (used as a reference monosaccharide) or one selected algal polysaccharide from brown (alginate, laminarin) or red algae (agar, porphyran, iota- or kappa-carrageenan) as sole carbon source. Expression profiles were determined using whole-genome microarrays. Integration of genomic knowledge with the automatic building of a co-expression network allowed the experimental validation of operon-like transcription units. Differential expression analysis revealed large transcriptomic shifts depending on the carbon source. Unexpectedly, transcriptomes shared common signatures when growing on chemically divergent polysaccharides from the same algal phylum. Together with the induction of numerous transcription factors, this hints at complex regulation events that fine-tune the cell behavior during interactions with algal biomass in the marine environment. The results further highlight genes and loci that may participate in polysaccharide utilization, notably encoding Carbohydrate Active enZymes (CAZymes) and glycan binding proteins together with a number of proteins of unknown function. This constitutes a set of candidate genes potentially representing new substrate specificities. By providing an unprecedented view of global transcriptomic responses during polysaccharide utilization in an alga-associated model flavobacterium, this study expands the current knowledge on the functional role of flavobacteria in the marine carbon cycle and on their interactions with algae.

Genes in order:

ZOBELLIA_209, 1-1590 (-): CAZyme, CBM4
ZOBELLIA_210, 1600-2625 (-)
ZOBELLIA_211, 2689-4416 (-)
ZOBELLIA_212, 4436-7285 (-): transporter, TC 1.B.14.6.1
ZOBELLIA_213, 7323-9131 (-)
ZOBELLIA_214, 9143-12241 (-): transporter, TC 1.B.14.6.1